1,1-bis(3'-indolyl)-1-(4-chlorophenyl)methane
Mus musculus, Comparative Toxicogenomics Database, MeSH C534880

Interactions in context:
- 1,1-bis(3'-indolyl)-1-(4-chlorophenyl)methane inhibits the reaction [[1-Methyl-4-phenyl-1,2,3,6-tetrahydropyridine co-treated with Probenecid] results in increased expression of CASP1 mRNA] (PMID 25406165)
- 1,1-bis(3'-indolyl)-1-(4-chlorophenyl)methane inhibits the reaction [[1-Methyl-4-phenyl-1,2,3,6-tetrahydropyridine co-treated with Probenecid] results in increased expression of CCL2 mRNA] (PMID 25406165)
- 1,1-bis(3'-indolyl)-1-(4-chlorophenyl)methane inhibits the reaction [[1-Methyl-4-phenyl-1,2,3,6-tetrahydropyridine co-treated with Probenecid] results in increased expression of IL1A mRNA] (PMID 25406165)
- 1,1-bis(3'-indolyl)-1-(4-chlorophenyl)methane inhibits the reaction [[1-Methyl-4-phenyl-1,2,3,6-tetrahydropyridine co-treated with Probenecid] affects the localization of and results in decreased expression of NR4A2 protein] (PMID 25406165)
- 1,1-bis(3'-indolyl)-1-(4-chlorophenyl)methane inhibits the reaction [[1-Methyl-4-phenyl-1,2,3,6-tetrahydropyridine co-treated with Probenecid] results in decreased expression of SLC6A3 protein] (PMID 25406165)
- 1,1-bis(3'-indolyl)-1-(4-chlorophenyl)methane inhibits the reaction [[1-Methyl-4-phenyl-1,2,3,6-tetrahydropyridine co-treated with Probenecid] results in decreased expression of TH protein] (PMID 25406165)
- 1,1-bis(3'-indolyl)-1-(4-chlorophenyl)methane inhibits the reaction [[1-Methyl-4-phenyl-1,2,3,6-tetrahydropyridine co-treated with Probenecid] results in increased expression of TLR4 mRNA] (PMID 25406165)

Effects on cell and tissue processes:
- 1,1-bis(3'-indolyl)-1-(4-chlorophenyl)methane inhibits the reaction [[1-Methyl-4-phenyl-1,2,3,6-tetrahydropyridine co-treated with Probenecid] results in decreased locomotory behavior] (PMID 25406165)
- 1,1-bis(3'-indolyl)-1-(4-chlorophenyl)methane inhibits the reaction [[1-Methyl-4-phenyl-1,2,3,6-tetrahydropyridine co-treated with Probenecid] results in increased positive regulation of I-kappaB kinase/NF-kappaB signaling], in Substantia Nigra, Dopaminergic Neurons (PMID 25406165)
- 1,1-bis(3'-indolyl)-1-(4-chlorophenyl)methane inhibits the reaction [[1-Methyl-4-phenyl-1,2,3,6-tetrahydropyridine co-treated with Probenecid] results in increased positive regulation of neuron apoptotic process], in Substantia Nigra, Dopaminergic Neurons (PMID 25406165)
